glutathione-peroxide redox reactions
Source: HumanCyc, through Pathway Commons. Organism: Homo sapiens.
Genes (9): GPX1, GPX2, GPX3, GPX4, GPX5, GPX6, GPX7, GPX8, GSR
Small molecules (8): copper(2+); glutathionate(1-); glutathione disulfide(2-); hydrogen peroxide; lipid hydroperoxide; mercury(2+); selenium atom; zinc(2+)
These relations were computed from reaction records, so a cited paper may support only one of the underlying steps.

Relations between its molecules:
Each of mercury(2+), copper(2+), zinc(2+) affects GPX3 [PMID 3619451, 3668526].
selenium atom affects GPX1 [PMID 4736708, 5549561, 8204670].
GPX1 catalyses a step that precedes the step catalysed by GSR [PMID 807573, 923580, 947404, 2501828, 3457020, 4448168 and 18 more].
GPX2 catalyses a step that precedes the step catalysed by GSR [PMID 807573, 923580, 947404, 2501828, 3457020, 4448168 and 13 more].
GPX3 catalyses a step that precedes the step catalysed by GSR [PMID 923580, 3619451, 3668526, 4448168].
GPX4 catalyses a step that precedes the step catalysed by GSR [PMID 31912, 237878, 923580, 947404, 2501828, 4380255 and 22 more].
Each of GPX5, GPX6, GPX8 catalyses a step that precedes the step catalysed by GSR [PMID 923580, 4448168].
GPX7 catalyses a step that precedes the step catalysed by GSR [PMID 923580, 4448168, 22157330].
GSR catalyses a step that precedes the step catalysed by GPX1, GPX2 [PMID 807573, 923580, 947404, 1569062, 2501828, 3457020 and 10 more]; GPX4 [PMID 31912, 237878, 923580, 947404, 1569062, 2501828 and 18 more].
hydrogen peroxide is consumed under control of GPX1 [PMID 807573, 3457020, 5549561, 8204670, 8428933, 10833429 and 10 more]; GPX2 [PMID 807573, 3457020, 8428933, 15802613, 16401067, 17015272 and 4 more]; GPX3 [PMID 3619451, 3668526, 3693360, 9639555, 18936159, 19219623]; GPX5, GPX6 [PMID 3619451, 3693360, 9639555, 18936159, 19219623]; GPX7 [PMID 21215271, 22157330, 23454490]; GPX8 [PMID 21215271, 23454490].
glutathionate(1-) is consumed under control of GPX1 [PMID 807573, 2501828, 3457020, 5549561, 6816802, 8204670 and 7 more]; GPX2 [PMID 807573, 2501828, 3457020, 6816802, 8428933, 10549853 and 8 more]; GPX3 [PMID 3619451, 3668526]; GPX4 [PMID 2501828, 6816802, 7476373, 8428933, 8605014, 10549853 and 9 more]; GPX5, GPX8; GPX6 [PMID 3619451]; GPX7 [PMID 22157330].
glutathione disulfide(2-) is consumed under control of GSR [PMID 31912, 237878, 923580, 947404, 4380255, 4448168 and 8 more].
lipid hydroperoxide is consumed under control of GPX4 [PMID 7476373].
hydrogen peroxide is used to produce glutathione disulfide(2-) [PMID 807573, 3457020, 3619451, 3693360, 8428933, 9639555 and 16 more].
glutathionate(1-) is used to produce glutathione disulfide(2-) [PMID 31912, 237878, 807573, 932033, 1569062, 2501828 and 29 more].
glutathione disulfide(2-) is used to produce glutathionate(1-) [PMID 31912, 237878, 932033, 947404, 3619451, 4380255 and 12 more].
lipid hydroperoxide is used to produce glutathione disulfide(2-).
GPX1 controls production of glutathione disulfide(2-) [PMID 807573, 2501828, 3457020, 5549561, 6816802, 8204670 and 13 more].
GPX2 controls production of glutathione disulfide(2-) [PMID 807573, 2501828, 3457020, 6816802, 8428933, 10549853 and 8 more].
GPX3 controls production of glutathione disulfide(2-) [PMID 3619451, 3668526, 3693360, 9639555, 18936159, 19219623].
GPX4 controls production of glutathione disulfide(2-) [PMID 2501828, 6816802, 7476373, 8428933, 8605014, 10549853 and 9 more].
Each of GPX5, GPX6 controls production of glutathione disulfide(2-) [PMID 3619451, 3693360, 9639555, 18936159, 19219623].
GPX7 controls production of glutathione disulfide(2-) [PMID 22157330].
GPX8 controls production of glutathione disulfide(2-).
GSR controls production of glutathionate(1-) [PMID 31912, 237878, 923580, 947404, 1569062, 4380255 and 8 more].
hydrogen peroxide reacts with glutathionate(1-) [PMID 807573, 3457020, 3619451, 8428933, 12427732, 15802613 and 6 more].
glutathionate(1-) reacts with lipid hydroperoxide.